Caption: Differentially expressed genes between highland and lowland maize landraces encoding enzymes involved in lignin biosynthesis. The lignin biosynthesis pathway for maize including metabolic intermediates (light purple rectangles) and genes underlying enzymatic steps (white diamonds). p‐coumaroyl‐CoA, the final product in the general phenylpropanoid biosynthesis pathway (Figure ), is the entry point into the lignin biosynthesis pathway both through the p‐coumaroyl SA/QA and p‐coumaraldehyde routes. Enzyme gene names are as follows: HCT, hydroxycinnamoyl CoA transferase; CAD, cinnamyl alcohol dehydrogenase; C3H, coumarate‐3‐hydroxylase; CCoA‐OMT, caffeoyl‐coenzyme A O‐methyltransferase; CCR, cinnamoyl‐CoA reductase; F5H, ferulate 5‐hydroxylase; COMT, cinnamate‐4‐hydroxylase. Full circles represent log2fold changes of 2.11 (i.e., 4.32 times higher expression); partially filled circles represent up‐regulation to a portion of 4.32 times. Enzyme gene names with multiple circles next to them represent multiple genes encoding that type of enzyme—cross‐reference Figure and Table for associated gene names and log2fold change values, respectively. Genes were considered differentially expressed when significant at a 0.05 FDR rate using a Benjamini–Hochberg correction. The CCoA‐OMT differentially expressed was OMT3
Paper: Transcriptional differentiation of UV‐B protectant genes in maize landraces spanning an elevational gradient in Chiapas, Mexico. Matthew A. Kost, et al. Evol Appl. 2020 Sep;13(8):1949-1967. PMC7463351, F5
Pathway figure: Differentially expressed genes between highland and lowland maize landraces encoding enzymes involved in lignin biosynthesis
